Relations of Homo sapiens GSPT1 in Comparative Toxicogenomics Database, through Pathway Commons
Gene-to-gene relations here were derived automatically, often by joining two papers through a shared chemical. They need not mean that one gene acts on the other.

GSPT1 has its expression controlled by INS [PMID 28628672]; NOG [PMID 27188386]; TNF; TP53 [PMID 15016801].
GSPT1 has its state changed by OGA.
GSPT1 is affected by (-)-demecolcine [PMID 23649840]; 17beta-estradiol [PMID 31614463]; 17beta-hydroxy-17-methylestra-4,9,11-trien-3-one [PMID 17152098]; 2-methylcholine [PMID 21179406]; 3-isobutyl-1-methyl-7H-xanthine [PMID 28628672]; 4,4'-sulfonyldiphenol [PMID 31601247]; 5-fluorouracil; Arsenic Trioxide [PMID 22521957, 29095437]; Bisphenol B [PMID 34186270]; Chitosamine [PMID 18173918]; Copper [PMID 20971185]; Glucosamine [PMID 18173918]; Lactic Acid [PMID 30851411]; Resveratrol [PMID 12002526]; Vincristine [PMID 23649840]; all-trans-retinoic acid [PMID 33167477]; benzo[a]pyrene [PMID 27901495]; benzo[a]pyrene diol epoxide I [PMID 19150397, 20018196]; bisphenol A [PMID 33670352, 34947998, 37567409]; bisphenol F [PMID 28628672, 34186270]; bortezomib [PMID 20977926]; cadmium atom [PMID 23369406]; chloropicrin [PMID 26352163]; cisplatin [PMID 27594783]; cobalt dichloride [PMID 19320972].
GSPT1 is affected by cyclosporin A [PMID 19770486, 20106945, 25562108]; dexamethasone [PMID 28628672]; dorsomorphin [PMID 27188386]; doxorubicin [PMID 29803840]; enzyme inhibitor [PMID 23301498]; ethyl methanesulfonate [PMID 23649840]; formaldehyde [PMID 20655997, 23649840]; indometacin [PMID 28628672]; ivermectin [PMID 32959892]; methyl methanesulfonate [PMID 23649840]; methylmercury chloride [PMID 26272509, 27188386, 28001369]; methylparaben [PMID 31745603]; nickel atom [PMID 25583101]; paracetamol [PMID 21420995, 33387578]; perfluorooctanoic acid [PMID 22609092]; ribonucleotide; sodium arsenite [PMID 33939924]; tert-butyl hydroperoxide [PMID 15336504, 18804290]; trichostatin A [PMID 24935251, 26272509]; uranium atom [PMID 15672453]; valproic acid [PMID 23179753, 26272509, 27188386].
GSPT1 is in a complex with CAPRIN1.